Organism: Homo sapiens (Human)

Sub-pathway: (S)-allantoin from urate
Step 3 of 3: Putative 2-oxo-4-hydroxy-4-carboxy-5-ureidoimidazoline decarboxylase, gene URAD, UniProt A6NGE7, EC 4.1.1.97
  5-hydroxy-2-oxo-4-ureido-2,5-dihydro-1H-imidazole-5-carboxylate + H(+) => (S)-allantoin + CO2 [RHEA:26301]
  Location: Peroxisome
  Function: Catalyzes the stereoselective decarboxylation of 2-oxo-4-hydroxy-4-carboxy-5-ureidoimidazoline (OHCU) to (S)-allantoin, a step in the uric acid degradation pathway following urate oxidation (By similarity). In humans, the protein appears to be poorly or not expressed, suggesting that this activity is likely not operative (Probable).

Pathway: urate degradation (purine metabolism) in Homo sapiens (Human).
